Pathway figure: Pathway construction by genetic engineering of Xanthophyllomyces dendrorhous for the synthesis of multi-oxygenated Beta-carotene derivatives
Paper: Combinatorial Biosynthesis of Novel Multi-Hydroxy Carotenoids in the Red Yeast Xanthophyllomyces dendrorhous. Hendrik Pollmann, et al. J Fungi (Basel). 2017 Mar;3(1):9. PMC5715969, F1

Caption: Pathway construction by genetic engineering of Xanthophyllomyces dendrorhous for the synthesis of multi-oxygenated β-carotene derivatives. Open arrows indicate chemical reduction. Novel carotenoid structures are boxed.
